MNXR134016: membrane alanyl aminopeptidase

Reaction: L-lysine (MNXM1364268) + Phe-(Gly)4 (MNXM168851) = Lys-Phe-(Gly)4 (MNXM168261) + H2O (WATER)
Not balanced or not checked.
Compounds:
- L-lysine (MNXM1364268; chebi:32551), C6H15N2O2, charge 1, SMILES [NH3+]CCCC[C@H]([NH3+])C(=O)[O-]
- Phe-(Gly)4 (MNXM168851; sabiorkM:24588)
- Lys-Phe-(Gly)4 (MNXM168261; sabiorkM:24599)
- H2O (WATER; mnx:WATER), H2O, charge 0, SMILES [H]O[H]
EC numbers: 3.4.11.2 (membrane alanyl aminopeptidase)

The same reaction in each source database:
- SABIO-RK 9805: H2O + Lys-Phe-(Gly)4 = Lysine + Phe-(Gly)4
